Organism: Mus musculus
Source: CellChatDB v2

Ligand -> receptor pairs (+ joins subunits):
- Wnt5a -> Fzd1 (secreted signaling; KEGG: mmu04310)
- Wnt5a -> Fzd10 (secreted signaling; KEGG: mmu04310)
- Wnt5a -> Fzd2 (secreted signaling; KEGG: mmu04310)
- Wnt5a -> Fzd3 (secreted signaling; KEGG: mmu04310)
- Wnt5a -> Fzd4 (secreted signaling; KEGG: mmu04310)
- Wnt5a -> Fzd5 (secreted signaling; KEGG: mmu04310)
- Wnt5a -> Fzd6 (secreted signaling; KEGG: mmu04310)
- Wnt5a -> Fzd7 (secreted signaling; KEGG: mmu04310)
- Wnt5a -> Fzd8 (secreted signaling; KEGG: mmu04310)
- Wnt5a -> Fzd9 (secreted signaling; KEGG: mmu04310)
- Wnt5a -> Mcam (secreted signaling; PMID 24335906)
- Wnt5b -> Fzd1 (secreted signaling; KEGG: mmu04310)
- Wnt5b -> Fzd10 (secreted signaling; KEGG: mmu04310)
- Wnt5b -> Fzd2 (secreted signaling; KEGG: mmu04310)
- Wnt5b -> Fzd3 (secreted signaling; KEGG: mmu04310)
- Wnt5b -> Fzd4 (secreted signaling; KEGG: mmu04310)
- Wnt5b -> Fzd5 (secreted signaling; KEGG: mmu04310)
- Wnt5b -> Fzd6 (secreted signaling; KEGG: mmu04310)
- Wnt5b -> Fzd7 (secreted signaling; KEGG: mmu04310)
- Wnt5b -> Fzd8 (secreted signaling; KEGG: mmu04310)
- Wnt5b -> Fzd9 (secreted signaling; KEGG: mmu04310)
- Wnt11 -> Fzd1 (secreted signaling; KEGG: mmu04310)
- Wnt11 -> Fzd10 (secreted signaling; KEGG: mmu04310)
- Wnt11 -> Fzd2 (secreted signaling; KEGG: mmu04310)
- Wnt11 -> Fzd3 (secreted signaling; KEGG: mmu04310)
- Wnt11 -> Fzd4 (secreted signaling; KEGG: mmu04310)
- Wnt11 -> Fzd5 (secreted signaling; KEGG: mmu04310)
- Wnt11 -> Fzd6 (secreted signaling; KEGG: mmu04310)
- Wnt11 -> Fzd7 (secreted signaling; KEGG: mmu04310)
- Wnt11 -> Fzd8 (secreted signaling; KEGG: mmu04310)
- Wnt11 -> Fzd9 (secreted signaling; KEGG: mmu04310)

Co-stimulatory receptors: Ror1, Ror2, Ryk
Ligand-side genes: Wnt11 (Protein Wnt-11); Wnt5a (Protein Wnt-5a); Wnt5b (Protein Wnt-5b)
Receptor genes: Fzd1 (Frizzled-1); Fzd10 (Frizzled-10); Fzd2 (Frizzled-2); Fzd3 (Frizzled-3); Fzd4 (Frizzled-4); Fzd5 (Frizzled-5); Fzd6 (Frizzled-6); Fzd7 (Frizzled-7); Fzd8 (Frizzled-8); Fzd9 (Frizzled-9); Mcam (Cell surface glycoprotein MUC18)

Signalling family: ncWNT signalling